Brassinolide <=> 26-Hydroxybrassinolide
KEGG reaction R09762

Equation
Brassinolide <=> 26-Hydroxybrassinolide

Compounds
* Brassinolide (C08814, C28H48O6)
* 26-Hydroxybrassinolide (C19874, C28H48O7)

Substrate-product pairs
* Brassinolide / 26-Hydroxybrassinolide (RC01216)

Pathways
* Brassinosteroid biosynthesis (map00905)

Enzymes
* (EC 1.14.-.-)

Orthologs
* PHYB activation tagged suppressor 1 (CYP734A1, BAS1, K15639): Arabidopsis BAS1
